Pathway figure: Differential targeting of genes in the drug metabolism pathway
Paper: Gene regulatory network analysis identifies sex-linked differences in colon cancer drug metabolism. Camila M. Lopes-Ramos, et al. Cancer Res. 2018 Oct 1;78(19):5538-5547. PMC6169995, F3
Possible Homo sapiens genes, matched automatically to the figure's text: MGST3, MGST2, FMO4, ADH1B, GSTA4, GSTT1, UGT2A3, GSTT2, ALDH1A3, ADH5, GSTM3, NES, PURA, FMO3, UGT2B15, GSTK1, GSTO1, GSTM5, ADH1C, AOX1, CYP3A4, MGST1, ALDH3A1, GSTA1, CYP2B6, UGT1A6, CYP2C18, GSTZ1, GSTO2, ALDH3B1, ALDH3B2, CYP2D6, GSTM4, GSTP1, CYP3A5, MAOB, MAOA, GSTM2, GSTM1

Caption: A) Subnetwork representation of the edges in the drug metabolism pathway that are most significantly different between male and female regulatory networks (FDR<0.05). B) Heatmap of gene targeting score difference for all the analyzed genes in the drug metabolism-cytochrome P450 pathway for the discovery and validation dataset analyses. For visualization purposes, the color scale was saturated at 30. Positive values indicate higher levels in females, and negative values indicate higher levels in males.
